Thalmine
KEGG compound C09659

Properties:
- Formula: C37H40N2O6
- Exact mass: 608.2886
- Mol weight: 608.72

Classification:
- Phytochemical compounds > Alkaloids > Alkaloids derived from tyrosine > Isoquinoline alkaloids

Cross-references:
- CAS: 7682-65-7
- PubChem: 11849
- ChEBI: 9514
- KNApSAcK: C00001922 C00027494
- J-GLOBAL: J13.340J
